Pathway figure: Mechanism of neuroprotective effect of RY-A on OGD/R-induced HT22 cells
Paper: Alcohol extract of Rubia yunnanensis: Metabolic alterations and preventive effects against OGD/R‑induced oxidative damage in HT22 cells. Jianghao Cheng, et al. Biomed Rep. 2024 May;20(5). PMC10963945, F5
Candidate Homo sapiens genes, from OCR of the figure and alias matching: FGFR1, IDO1, MAPK1, MAPK3, MAPK11, MAPK12, MAPK13, MAPK14, MAPK8, MAPK9, MAPK10, CRK, AIMP2, GRAP2, AHSA1, POLDIP2, EPHB2

Caption: Overview of the mechanism of neuroprotective effect of RY-A on OGD/R-induced HT22 cells. The protective effect of RY-A may be related to the regulation of tryptophan metabolism and MAPKs signaling pathway (By Figdraw: www.figdraw.com). RY-A, Rubia yunnanensis alcohol extract; OGD/R, oxygen-glucose deprivation/reperfusion; IDO, indoleamine 2,3-dioxygenase; ROS, reactive oxygen species
